Relations between molecules in a Homo sapiens pathway from INOH.
The pairs below are inferred automatically from reactions and complexes. Any citations are for those, not for the pair itself. Where INOH names a whole class, such as kinases, every member is listed, tested or not.

- JAK1 changes the state of IFNAR1 [PMID 7526154, 8605876, 9287210, 12040185, 15541651, 15561601]; STAT1 [PMID 1281555, 7510216, 7512451, 7514165, 7521688, 7537214 and 183 more].
- TYK2 changes the state of IFNAR1 [PMID 7526154, 8605876, 9121453, 9287210, 12040185, 12220192 and 4 more]; STAT1 [PMID 7510216, 7512451, 7521688, 8140422, 8197134, 8232552 and 170 more].
- JAK1 controls phosphorylation of IFNAR1, IFNAR2 [PMID 9287210, 12040185, 15541651, 15561601]; STAT1 [PMID 1281555, 7510216, 7514165, 7537214, 7544001, 7690989 and 154 more].
- TYK2 controls phosphorylation of IFNAR1 [PMID 8605876, 9121453, 9287210, 12040185, 12220192, 15541651 and 3 more]; IFNAR2 [PMID 9287210, 12040185, 15541651, 15561601]; STAT1 [PMID 7510216, 8197134, 9153303, 9454765, 9724754, 10201984 and 147 more].
- Found in complexes with one another: IFNA1, IFNAR1, IFNAR2, JAK1, TYK2 [PMID 10049744, 10433356, 10493588, 10851054, 12039028, 12040185 and 11 more].
- Found in complexes with one another: IFNA10, IFNAR1, IFNAR2, JAK1, TYK2 [PMID 12040185, 14681455, 15561601, 23046138, 30936491].
- Found in complexes with one another: IFNA13, IFNAR1, IFNAR2, JAK1, TYK2 [PMID 12040185, 14681455, 15561601, 23046138, 30936491].
- Found in complexes with one another: IFNA14, IFNAR1, IFNAR2, JAK1, TYK2 [PMID 12040185, 14681455, 15561601, 23046138, 30936491].
- Found in complexes with one another: IFNA16, IFNAR1, IFNAR2, JAK1, TYK2 [PMID 12040185, 14681455, 15561601, 23046138, 30936491].
- Found in complexes with one another: IFNA17, IFNAR1, IFNAR2, JAK1, TYK2 [PMID 12040185, 14681455, 15561601, 23046138, 30936491].
- Found in complexes with one another: IFNA2, IFNAR1, IFNAR2, JAK1, TYK2 [PMID 12040185, 14681455, 15561601, 21854986, 23046138, 30936491].
- Found in complexes with one another: IFNA21, IFNAR1, IFNAR2, JAK1, TYK2 [PMID 12040185, 14681455, 15561601, 23046138, 30936491].
- Found in complexes with one another: IFNA4, IFNAR1, IFNAR2, JAK1, TYK2 [PMID 12040185, 14681455, 15561601, 23046138, 30936491].
- Found in complexes with one another: IFNA5, IFNAR1, IFNAR2, JAK1, TYK2 [PMID 12040185, 14681455, 15561601, 23046138, 30936491].
- Found in complexes with one another: IFNA6, IFNAR1, IFNAR2, JAK1, TYK2 [PMID 12040185, 14681455, 15561601, 23046138, 30936491].
- Found in complexes with one another: IFNA7, IFNAR1, IFNAR2, JAK1, TYK2 [PMID 12040185, 14681455, 15561601, 23046138, 30936491].
- Found in complexes with one another: IFNA8, IFNAR1, IFNAR2, JAK1, TYK2 [PMID 12040185, 14681455, 15561601, 23046138, 30936491].
- Found in complexes with one another: IFNAR1, IFNAR2, JAK1, STAT1, TYK2 [PMID 12039028, 12040185, 14564341, 15561601].

Genes (18): IFNA1, IFNA10, IFNA13, IFNA14, IFNA16, IFNA17, IFNA2, IFNA21, IFNA4, IFNA5, IFNA6, IFNA7, IFNA8, IFNAR1, IFNAR2, JAK1, STAT1, TYK2

Pathway: IFN alpha signaling pathway(JAK1 TYK2 STAT1) ( IFN alpha signaling(JAK1 TYK2 STAT1 STAT2 STAT3) )